Spg7 (MGI:MGI:2385906)
Organism: Mus musculus
Type: Gene Ontology causal activity model

Annotated activities:
- Spg7 acts causally upstream of or within mitochondrion organization [mutant phenotype: PMID 14722615]
- Spg7 acts causally upstream of or within cell adhesion [author statement supported by traceable reference: PMID 8611648]
- Spg7 acts causally upstream of or within regulation of cell adhesion [author statement supported by traceable reference: PMID 8611648]
- Spg7 acts causally upstream of or within anterograde axonal transport [mutant phenotype: PMID 14722615]
Other statements:
- Spg7 (located in mitochondrion (part of brain)) [high throughput direct assay: PMID 14651853]
- Spg7 (located in mitochondrion (part of liver)) [high throughput direct assay: PMID 14651853]
- Spg7 (located in mitochondrion (part of metanephros)) [high throughput direct assay: PMID 14651853]
- Spg7 (located in mitochondrion) [high throughput direct assay: PMID 18614015]
- Spg7 (part of m-AAA complex) [direct assay: PMID 19656850]